Ano9 (MGI:MGI:1918595)
Organism: Mus musculus
Type: Gene Ontology causal activity model

Annotated activities:
- Ano9 acts causally upstream of or within calcium activated phosphatidylserine scrambling (occurs in fetal thymocyte) [PMID 23532839]
- Ano9 acts causally upstream of or within calcium activated phosphatidylcholine scrambling (occurs in fetal thymocyte) [PMID 23532839]
- Ano9 acts causally upstream of or within calcium activated galactosylceramide scrambling (occurs in fetal thymocyte) [PMID 23532839]
- Ano9 has not intracellularly calcium-gated chloride channel activity; occurs in experimentally modified cell in vitro [PMID 23532839]
- Ano9 has not intracellularly calcium-gated chloride channel activity; occurs in fetal thymocyte [PMID 23532839]
- Ano9 has phospholipid scramblase activity; occurs in experimentally modified cell in vitro [PMID 23532839]
- Ano9 has phospholipid scramblase activity; occurs in fetal thymocyte [PMID 23532839]
Other statements:
- Ano9 (located in intracellular anatomical structure) [PMID 20056604]